Causal activity model. Organism: Homo sapiens.

1. histone H1N76/N77 asparagine deamidase activity, enabled by CTPS1 [direct assay: PMID 40240600]
   input: H1-4 [PMID 40240600]
   occurs in: chromatin [PMID 40240600]
   part of: negative regulation of chromosome condensation (part of DNA repair-dependent chromatin remodeling) [PMID 40240600]
   provides input for step 2 (EP300 histone H1K75 acetyltransferase activity) [direct assay: PMID 40240600]

2. histone H1K75 acetyltransferase activity, enabled by EP300 [direct assay: PMID 40240600]
   input: H1-4 [PMID 40240600]
   occurs in: chromatin [PMID 21084751]
   part of: negative regulation of chromosome condensation (part of DNA repair-dependent chromatin remodeling) [PMID 40240600]
   directly negatively regulates (-) step 3 (H1-4 structural constituent of chromatin) [direct assay: PMID 40240600]

3. structural constituent of chromatin, enabled by H1-4 [direct assay: PMID 40240600]
   occurs in: heterochromatin [PMID 40240600]
   part of: chromosome condensation [PMID 40240600]

Gene products: CTPS1, EP300, H1-4

Model: Histone H1 deamidation by CTSP1 promotes subsequent acetylation by EP300 and facilitates chromatin relaxation for DNA repair (Human).